Epigenetic control and the circadian clock: linking metabolism to neuronal responses
Epigenetic control and the circadian clock: linking metabolism to neuronal responses. Ricardo Orozco-Solis, et al. Neuroscience. 2014 Apr 4;264:76-87. PMC6501790, F2

The biosynthesis of NAD+ follows a circadian pattern, which is caused by the circadian expression of NAMPT, a rate-limiting enzyme in the NAD+biosynthetic salvage pathway. The Nampt gene contains E-boxes in its promoter, leading to direct transcriptional control by the dimer CLOCK:BMAL1. The fluctuating levels of NAD+ modulate the activity of SIRT1 which in turn regulates the transcriptional activity of CLOCK:BMAL on their targets genes.

Candidate Homo sapiens genes, from OCR of the figure and alias matching: NAMPT, SIRT1, STAT3, NHLH2, BMAL1, CLOCK
Candidate Mus musculus genes, from OCR of the figure and alias matching: Nampt, Sirt1, Stat3, Nhlh2, H3, Bmal1, Clock
